SynGO synapse annotation of Kifap3
Organism: Mus musculus
Type: Gene Ontology causal activity model
Rationale: The heterotrimeric (KIF3A/KIF3B/KAP3) complex (KIF3 complex) is here shown to transport NR2 into dendritic spines. Specifically KIF3B is shown to localize into the postsynapse by high resolution microscopy. There is no microscopy localization evidence for KAP3, but its localization to the postsynapse (as part of the KIF3 complex) is implied (Figure 7e). "Immunocytochemistry using cultured hippocampal neurons of Kif3b+/+ mice showed that KIF3B puncta were colocalized with APC and NR2A in dendritic shafts (Fig 1D) and in PSD95-positive spines (Fig 1E)." "Here, using mouse brain lysates, we found that NR2A was specifically immunoprecipitated by an anti-KIF3B antibody (Fig 1A), and KIF3A, KIF3B, and KAP3A were specifically immunoprecipitated by an anti-NR2A antibody (Fig 1B). These data suggested that KIF3A/KIF3B/KAP3 complex dominantly interacted with NR2A, rather than NR2B, proposing that KIF3B transports NR2A. We also found that KIF3B, KIF3A, KAP3A, NR2A, and PSD95 were all immunoprecipitated by an anti-APC antibody (Fig 1C), which suggested an interaction of these proteins with APC as a complex.". Experimental description: Results: "Immunoblotting of crude extracts of the Kif3b+/- mouse brains ..." anti-KIF3B polyclonal antibody (1:500, Takeda et al, 2000) (PMID:10725338)
Gene products: Kifap3

Annotated activities:
1. activity of Kifap3 [cell-based assay, confocal microscopy, direct assay, immunodetection assay: PMID 31746486]
   occurs in: postsynapse (part of glutamatergic synapse (part of hippocampal formation)) [PMID 31746486]